A compound

Properties:
* Formula: C18H36O4
* Exact mass: 316.2614
* Mol weight: 316.48

Reactions:
* this compound + NADPH + Oxygen + H+ <=> 9,10,18-Trihydroxystearate + NADP+ + H2O (R09461, EC 1.14.-.-)
* 9,10-Epoxystearate + H2O <=> this compound (R09465, EC 3.3.2.-)

Pathways:
* Cutin, suberine and wax biosynthesis (map00073)

This compound is 9,10-Dihydroxystearate.
KEGG compound C19622

Cross-references:
* PubChem: 135626110
